Biotin biosynthesis in Anoxybacillus flavithermus (strain DSM 21510 / WK1)

Class: Cofactor biosynthesis

Member: Malonyl-[acyl-carrier protein] O-methyltransferase, gene bioC (Aflv_1165), UniProt B7GHW9, EC 2.1.1.197
  malonyl-[ACP] + S-adenosyl-L-methionine = malonyl-[ACP] methyl ester + S-adenosyl-L-homocysteine [RHEA:17105]
  Function: Converts the free carboxyl group of a malonyl-thioester to its methyl ester by transfer of a methyl group from S-adenosyl-L-methionine (SAM). It allows to synthesize pimeloyl-ACP via the fatty acid synthetic pathway.
  Evidence for the pathway: by sequence model
Member: Putative 8-amino-7-oxononanoate synthase, gene bioF (Aflv_1163), UniProt B7GHW7, EC 2.3.1.47
  6-carboxyhexanoyl-[ACP] + L-alanine + H(+) = (8S)-8-amino-7-oxononanoate + holo-[ACP] + CO2 [RHEA:42288]
  Cofactors: pyridoxal 5'-phosphate

Sub-pathway: 7,8-diaminononanoate from 8-amino-7-oxononanoate (SAM route)
Step 1 of 1: Adenosylmethionine-8-amino-7-oxononanoate aminotransferase, gene bioA (Aflv_1071), UniProt B7GHM5, EC 2.6.1.62
  (8S)-8-amino-7-oxononanoate + S-adenosyl-L-methionine = S-adenosyl-4-methylsulfanyl-2-oxobutanoate + (7R,8S)-7,8-diammoniononanoate [RHEA:16861]
  Cofactors: pyridoxal 5'-phosphate
  Location: Cytoplasm
  Function: Catalyzes the transfer of the alpha-amino group from S-adenosyl-L-methionine (SAM) to 7-keto-8-aminopelargonic acid (KAPA) to form 7,8-diaminopelargonic acid (DAPA). It is the only aminotransferase known to utilize SAM as an amino donor.
  Evidence for the pathway: by sequence model

Sub-pathway: biotin from 7,8-diaminononanoate
Step 1 of 2: ATP-dependent dethiobiotin synthetase BioD, gene bioD (Aflv_1070), UniProt B7GHM4, EC 6.3.3.3
  (7R,8S)-7,8-diammoniononanoate + CO2 + ATP = (4R,5S)-dethiobiotin + ADP + phosphate + 3 H(+) [RHEA:15805]
  Cofactors: Mg(2+)
  Location: Cytoplasm
  Function: Catalyzes a mechanistically unusual reaction, the ATP-dependent insertion of CO2 between the N7 and N8 nitrogen atoms of 7,8-diaminopelargonic acid (DAPA, also called 7,8-diammoniononanoate) to form a ureido ring.
  Evidence for the pathway: by sequence model
Step 2 of 2: Biotin synthase, gene bioB (Aflv_1376), UniProt B7GKT8, EC 2.8.1.6
  (4R,5S)-dethiobiotin + (sulfur carrier)-SH + 2 reduced [2Fe-2S]-[ferredoxin] + 2 S-adenosyl-L-methionine = (sulfur carrier)-H + biotin + 2 5'-deoxyadenosine + 2 L-methionine + 2 oxidized [2Fe-2S]-[ferredoxin] [RHEA:22060]
  Cofactors: [4Fe-4S] cluster, [2Fe-2S] cluster
  Function: Catalyzes the conversion of dethiobiotin (DTB) to biotin by the insertion of a sulfur atom into dethiobiotin via a radical-based mechanism.
  Evidence for the pathway: by sequence model
